# DNMT3B
Type: protein
Organism: Homo sapiens
Identifier: Q9UBC3
Protein name: DNA (cytosine-5)-methyltransferase 3B

Curated causal relations that act on it:
miR-29b (microRNA) represses the expression of DNMT3B by post transcriptional regulation (indirect).
  Evidence (PMID 26344767; Mus musculus): We also found that miR-199a expression and blockade (see below for details) potentiated and attenuated, respectively, the phosphorylation levels in neurons of S6 ribosomal protein, which signify the activation of mTOR signaling, indicating that miR-199a positively regulates mTOR signaling activity